Regulators of mitochondrial biogenesis and function
Mitochondrial Plasticity in Obesity and Diabetes Mellitus. Tomas Jelenik, et al. Antioxid Redox Signal. 2013 Jul 20;19(3):258-268. PMC3691915, F8

Potential regulators of mitochondrial biogenesis and function. In the myocyte (A), glucose is taken up via glucose transporter 4 (glut4), activated to glucose-6-phosphate (G6P), and then oxidized in the mitochondria or stored as glycogen. Free fatty acids are taken up via LPL and fatty acid transporter proteins (fatp1, CD36) and activated to fatty acyl coenzyme A (FACoA). FACoA can be oxidized in the mitochondria or stored as triglycerides or can favor the formation of diacylglycerols (DAG) and/or ceramides, thus inhibiting insulin signaling by protein kinase C-θ (PKCθ)/IRS-1 pathway and/or protein kinase B-2 (Akt2) phosphorylation, respectively. Both glucose and lipid oxidation fuel the tricarboxylic acid cycle and serve to produce ATP. Black dashed arrows represent genetic predispositions and lifestyle interventions affecting mitochondrial biogenesis/function via different mechanisms (white arrows): inherited factors associate with decreased LPL activity and PPARδ-mediated mitochondrial biogenesis; single nucleotide polymorphism of NDUFB6 gene predisposes to impaired mitochondrial plasticity in response to exercise; and resveratrol, fasting/exercise, and nutrients increase mitochondrial biogenesis/function by increasing PGC1α activity via sirtuins, AMPK, and mTORC1, respectively. ROS have been associated with decreased mitochondrial function. In hepatocytes (B), free fatty acids are taken up via fatty acid transporter protein 5 (fatp5), activated to FACoA, and undergo similar metabolic pathway as in the myocyte. Decreased activity of IRS-2 associates with lower Foxo1 and mitochondrial function. Resveratrol increases while overloading with nutrients decreases sirtuins and mitochondrial biogenesis. Finally, ROS impact negatively on the function of mitochondria. Acetyl-CoA, acetyl coenzyme A; ADP, adenosine diphosphate; GSK3, glycogen synthase kinase 3; HKII, hexokinase II; HSL, hormone sensitive lipase; PDH, pyruvate dehydrogenase; PI3K, phosphatidylinositol 3 kinase; SREBP, sterol regulatory element binding protein; TG, triglyceride. To see this illustration in color, the reader is referred to the web version of this article at www.liebertpub.com/ars

Candidate Homo sapiens genes, from OCR of the figure and alias matching: TG, LPL, CD36, IRS1, AKT2, NDUFB6, FOXO1
